MNXR194024: reaction in the MetaNetX namespace

Reaction: PMF [side 1] + beta-D-Qui4NAc-(1->2)-[alpha-L-Rha-(1->3)]-alpha-D-Man-(1->4)-beta-D-Gal-(1->3)-alpha-D-GlcNAc-PP-Und [side 2] = PMF [side 2] + beta-D-Qui4NAc-(1->2)-[alpha-L-Rha-(1->3)]-alpha-D-Man-(1->4)-beta-D-Gal-(1->3)-alpha-D-GlcNAc-PP-Und [side 1]
Mass and charge balanced. Transport between compartments.
Compounds:
- PMF (MNXM01; mnx:PMF), H, charge 1, SMILES [H+]
- beta-D-Qui4NAc-(1->2)-[alpha-L-Rha-(1->3)]-alpha-D-Man-(1->4)-beta-D-Gal-(1->3)-alpha-D-GlcNAc-PP-Und (MNXM1132727; metacycM:CPD-24081), C89H146N2O30P2, charge -2, SMILES CC(=O)N[C@H]1[C@@H](OP(=O)([O-])OP(=O)([O-])OC/C=C(/C)CC/C=C(/C)CC/C=C(/C)CC/C=C(/C)CC/C=C(/C)CC/C=C(/C)CC/C=C(/C)CC/C=C(/C)CC/C=C(\C)CC/C=C(\C)CCC=C(C)C)O[C@H](CO)[C@@H](O)[C@@H]1O[C@@H]1O[C@H](CO)[C@H](O[C@H]2O[C@H](CO)[C@@H](O)[C@H](O[C@@H]3O[C@@H](C)[C@H](O)[C@@H](O)[C@H]3O)[C@@H]2O[C@@H]2O[C@H](C)[C@@H](NC(C)=O)[C@H](O)[C@H]2O)[C@H](O)[C@H]1O
EC numbers: 7.5.99.a

The same reaction in each source database:
- MetaCyc TRANS-RXN-444: beta-D-Qui4NAc-(1->2)-[alpha-L-Rha-(1->3)]-alpha-D-Man-(1->4)-beta-D-Gal-(1->3)-alpha-D-GlcNAc-PP-Und [inside] + H+ [outside] => beta-D-Qui4NAc-(1->2)-[alpha-L-Rha-(1->3)]-alpha-D-Man-(1->4)-beta-D-Gal-(1->3)-alpha-D-GlcNAc-PP-Und [outside] + H+ [inside]
